Reaction: H2O + Val-Phe <-> Phenylalanine + Valine (SABIO-RK)

Lactococcus lactis subsp. cremoris: Dipeptidases (EC 3.4.13), pepV (Q84BV1). Source: Characterization and kinetic analysis of enzyme-substrate recognition by three recombinant lactococcal PepVs (PMID 16962986).
  Val-Phe + H2O => Valine + Phenylalanine; rate law Michaelis-Menten; recombinant; pH 7.5, 37 °C; Km(Val-Phe) 0.00112 ± 0.00015 M, kcat 706 ± 39 s^-1, kcat/Km(Val-Phe) 6.33e+05 M^-1 s^-1
Lactococcus lactis subsp. hordniae: Dipeptidases (EC 3.4.13), pepV (Q84BU9). Source: Characterization and kinetic analysis of enzyme-substrate recognition by three recombinant lactococcal PepVs (PMID 16962986).
  H2O + Val-Phe => Valine + Phenylalanine; rate law Michaelis-Menten; recombinant; pH 7.5, 37 °C; kcat 639 ± 10 s^-1, Km(Val-Phe) 0.00075 ± 3e-05 M, kcat/Km(Val-Phe) 8.55e+05 M^-1 s^-1
Lactococcus lactis subsp. lactis bv. Diacetylactis: Dipeptidases (EC 3.4.13), pepV (Q83U23). Source: Characterization and kinetic analysis of enzyme-substrate recognition by three recombinant lactococcal PepVs (PMID 16962986).
  H2O + Val-Phe => Valine + Phenylalanine; rate law Michaelis-Menten; recombinant; pH 7.5, 37 °C; Km(Val-Phe) 0.00123 ± 0.00019 M, kcat 779 ± 55 s^-1, kcat/Km(Val-Phe) 6.35e+05 M^-1 s^-1